Reaction: phytol + chlorophyllide = Chlorophyll + H2O
Not balanced or not checked.
Compounds:
- phytol (MNXM2712; chebi:17327), C20H40O, charge 0, SMILES C/C(=C\CO)CCC[C@H](C)CCC[C@H](C)CCCC(C)C
- chlorophyllide (MNXM735409; seedM:cpd28718)
- Chlorophyll (MNXM735399; seedM:cpd01236), C54H69MgN4O5*, charge 0, SMILES [*]C1=C(CC)C2=C/C3=C(C)C4=C5/C(=C6\N=C(/C=C7/C(C)=C(C=C)/C(=C\C1=N/2)N7[Mg]N35)[C@@H](C)[C@@H]6CCC(=O)OC/C=C(\C)CCCC(C)CCCC(C)CCCC(C)C)C(C(=O)OC)C4=O
- H2O (WATER; mnx:WATER), H2O, charge 0, SMILES [H]O[H]

The same reaction in each source database:
- ModelSEED: H2O + Chlorophyll = Phytol + chlorophyllide

Names: Chlorophyllase; CHLOROPHYLLASE-RXN.d; chlorophyllase
EC numbers: 3.1.1.14 (chlorophyllase)
Source identifiers: ModelSEED rxn27764
MetaNetX MNXR178132
